doxorubicin biosynthesis

Source: MetaCyc pathway diagram

Identifier: PWY-7355

Processes:
1. daunorubicin + H+ + NADPH + O2 => H2O + NADP+ + doxorubicin
   catalysed by: DoxA
